EC 1.3.3.3: coproporphyrinogen oxidase

Other names: Coprogen oxidase; coproporphyrinogenase; Coproporphyrinogen-III oxidase
Class: Oxidoreductases (EC 1.-.-.-) > Acting on the CH-CH group of donors (EC 1.3.-.-) > With oxygen as acceptor (EC 1.3.3.-)
Reaction catalysed:
- coproporphyrinogen III + O2 + 2 H(+) = protoporphyrinogen IX + 2 CO2 + 2 H2O
Rhea reactions: coproporphyrinogen III + O2 + 2 H(+) = protoporphyrinogen IX + 2 CO2 + 2 H2O (RHEA:18257)
Cofactors recorded on its proteins: a divalent metal cation (203), Mn(2+) (21)
Pathways recorded on its proteins:
- Porphyrin-containing compound metabolism; protoporphyrin-IX biosynthesis; protoporphyrinogen-IX from coproporphyrinogen-III (O2 route) (240)
- Porphyrin-containing compound metabolism; chlorophyll biosynthesis (2)

Swiss-Prot proteins (240 in 238 organisms):
- Aeromonas hydrophila subsp. hydrophila (strain ATCC 7966 / DSM 30187 / BCRC 13018 / CCUG 14551 / JCM 1027 / KCTC 2358 / NCIMB 9240 / NCTC 8049): hemF (A0KEX7)
- Aeromonas salmonicida (strain A449): hemF (A4ST50)
- Agrobacterium fabrum (strain C58 / ATCC 33970) (Agrobacterium tumefaciens (strain C58)): hemF (Q8UD80)
- Alcanivorax borkumensis (strain ATCC 700651 / DSM 11573 / NCIMB 13689 / SK2): hemF (Q0VTD7)
- Arabidopsis thaliana (Mouse-ear cress): CPX1 (Q9LR75), CPX2 (Q93Z96)
- Aromatoleum aromaticum (strain DSM 19018 / LMG 30748 / EbN1) (Azoarcus sp. (strain EbN1)): hemF (Q5P7I0)
- Bordetella bronchiseptica (strain ATCC BAA-588 / NCTC 13252 / RB50) (Alcaligenes bronchisepticus): hemF (Q7WL80)
- Bordetella parapertussis (strain 12822 / ATCC BAA-587 / NCTC 13253): hemF (Q7W7U0)
- Bordetella pertussis (strain Tohama I / ATCC BAA-589 / NCTC 13251): hemF (Q7VWE7)
- Bordetella petrii (strain ATCC BAA-461 / DSM 12804 / CCUG 43448 / CIP 107267 / Se-1111R): hemF (A9ITM7)
- Bradyrhizobium diazoefficiens (strain JCM 10833 / BCRC 13528 / IAM 13628 / NBRC 14792 / USDA 110): hemF (Q89SC2)
- Brucella abortus (strain 2308): hemF (Q2YS10)
- Brucella abortus (strain S19): hemF (B2S710)
- Brucella abortus biovar 1 (strain 9-941): hemF (Q57BW7)
- Brucella anthropi (strain ATCC 49188 / DSM 6882 / CCUG 24695 / JCM 21032 / LMG 3331 / NBRC 15819 / NCTC 12168 / Alc 37) (Ochrobactrum anthropi): hemF (A6WZC8)
- Brucella canis (strain ATCC 23365 / NCTC 10854 / RM-666): hemF (A9M6L4)
- Brucella melitensis biotype 1 (strain ATCC 23456 / CCUG 17765 / NCTC 10094 / 16M): hemF (P63850)
- Brucella melitensis biotype 2 (strain ATCC 23457): hemF (C0REI6)
- Brucella suis biovar 1 (strain 1330): hemF (P63851)
- Burkholderia ambifaria (strain ATCC BAA-244 / DSM 16087 / CCUG 44356 / LMG 19182 / AMMD) (Burkholderia cepacia (strain AMMD)): hemF (Q0BD83)
- Burkholderia ambifaria (strain MC40-6): hemF (B1YU52)
- Burkholderia cenocepacia (strain ATCC BAA-245 / DSM 16553 / LMG 16656 / NCTC 13227 / J2315 / CF5610) (Burkholderia cepacia (strain J2315)): hemF (B4E5R8)
- Burkholderia lata (strain ATCC 17760 / DSM 23089 / LMG 22485 / NCIMB 9086 / R18194 / 383): hemF (Q39E99)
- Burkholderia mallei (strain ATCC 23344): hemF (Q62II8)
- Burkholderia mallei (strain NCTC 10229): hemF (A2S4B5)
- Burkholderia mallei (strain NCTC 10247): hemF (A3MI45)
- Burkholderia mallei (strain SAVP1): hemF (A1V2G0)
- Burkholderia multivorans (strain ATCC 17616 / 249): hemF (A9AJJ8)
- Burkholderia orbicola (strain MC0-3): hemF (B1JW43)
- Burkholderia pseudomallei (strain 1106a): hemF (A3NT46)
- Burkholderia pseudomallei (strain 668): hemF (A3N7F7)
- Burkholderia pseudomallei (strain K96243): hemF (Q63VT1)
- Caulobacter sp. (strain K31): hemF (B0T8D1)
- Caulobacter vibrioides (strain ATCC 19089 / CIP 103742 / CB 15) (Caulobacter crescentus): hemF (Q9AAT8)
- Caulobacter vibrioides (strain NA1000 / CB15N) (Caulobacter crescentus): hemF (B8GZX1)
- Chelativorans sp. (strain BNC1): hemF (Q11GB4)
- Chromobacterium violaceum (strain ATCC 12472 / DSM 30191 / JCM 1249 / CCUG 213 / NBRC 12614 / NCIMB 9131 / NCTC 9757 / MK): hemF (Q7P012)
- Chromohalobacter israelensis (strain ATCC BAA-138 / DSM 3043 / CIP 106854 / NCIMB 13768 / 1H11) (Chromohalobacter salexigens): hemF (Q1QTJ9)
- Citrobacter koseri (strain ATCC BAA-895 / CDC 4225-83 / SGSC4696): hemF (A8ADF0)
- Coxiella burnetii (strain Dugway 5J108-111): hemF (A9KC01)
- Coxiella burnetii (strain RSA 331 / Henzerling II): hemF (A9NA93)
- Coxiella burnetii (strain RSA 493 / Nine Mile phase I): hemF (Q83AZ6)
- Cronobacter sakazakii (strain ATCC BAA-894) (Enterobacter sakazakii): hemF (A7MKX5)
- Dechloromonas aromatica (strain RCB): hemF (Q479T3)
- Dictyostelium discoideum (Social amoeba): cpox (Q54IA7)
- Drosophila melanogaster (Fruit fly): Coprox (Q9V3D2)
- Ectopseudomonas mendocina (strain ymp) (Pseudomonas mendocina): hemF (A4XNB8)
- Enterobacter sp. (strain 638): hemF (A4WD41)
- Erwinia tasmaniensis (strain DSM 17950 / CFBP 7177 / CIP 109463 / NCPPB 4357 / Et1/99): hemF (B2VI13)
- Escherichia coli (strain 55989 / EAEC): hemF (B7LCI0)
- Escherichia coli (strain ATCC 8739 / DSM 1576 / NBRC 3972 / NCIMB 8545 / WDCM 00012 / Crooks): hemF (B1IWM6)
- Escherichia coli (strain K12 / DH10B): hemF (B1XAA7)
- Escherichia coli (strain K12 / MC4100 / BW2952): hemF (C4ZX09)
- Escherichia coli (strain K12): hemF (P36553)
- Escherichia coli (strain SE11): hemF (B6I512)
- Escherichia coli (strain SMS-3-5 / SECEC): hemF (B1LMN0)
- Escherichia coli O127:H6 (strain E2348/69 / EPEC): hemF (B7UGD5)
- Escherichia coli O139:H28 (strain E24377A / ETEC): hemF (A7ZPN6)
- Escherichia coli O157:H7: hemF (Q8XBI4)
- Escherichia coli O157:H7 (strain EC4115 / EHEC): hemF (B5YZY1)
- Escherichia coli O17:K52:H18 (strain UMN026 / ExPEC): hemF (B7N626)
- Escherichia coli O1:K1 / APEC: hemF (A1ADV0)
- Escherichia coli O45:K1 (strain S88 / ExPEC): hemF (B7MHT7)
- Escherichia coli O6:H1 (strain CFT073 / ATCC 700928 / UPEC): hemF (Q8FFA3)
- Escherichia coli O6:K15:H31 (strain 536 / UPEC): hemF (Q0TF33)
- Escherichia coli O7:K1 (strain IAI39 / ExPEC): hemF (B7NPX2)
- Escherichia coli O8 (strain IAI1): hemF (B7M6U5)
- Escherichia coli O81 (strain ED1a): hemF (B7MY86)
- Escherichia coli O9:H4 (strain HS): hemF (A8A2T4)
- Escherichia fergusonii (strain ATCC 35469 / DSM 13698 / CCUG 18766 / IAM 14443 / JCM 21226 / LMG 7866 / NBRC 102419 / NCTC 12128 / CDC 0568-73): hemF (B7LKJ9)
- Francisella philomiragia subsp. philomiragia (strain ATCC 25017 / CCUG 19701 / FSC 153 / O#319-036): hemF (B0U151)
- Francisella tularensis subsp. holarctica (strain FTNF002-00 / FTA): hemF (A7NC51)
- Francisella tularensis subsp. holarctica (strain LVS): hemF (Q2A3H9)
- Francisella tularensis subsp. holarctica (strain OSU18): hemF (Q0BLZ2)
- Francisella tularensis subsp. mediasiatica (strain FSC147): hemF (B2SGG9)
- Francisella tularensis subsp. novicida (strain ATCC 15482 / CCUG 33449 / U112): hemF (A0Q6H6)
- Francisella tularensis subsp. tularensis (strain FSC 198): hemF (Q14HF0)
- Francisella tularensis subsp. tularensis (strain SCHU S4 / Schu 4): hemF (Q5NFZ8)
- Francisella tularensis subsp. tularensis (strain WY96-3418): hemF (A4IY09)
- Gillisella ampelina (strain ATCC BAA-846 / DSM 112012 / S4) (Agrobacterium vitis): hemF (B9JZ61)
- Gloeobacter violaceus (strain ATCC 29082 / PCC 7421): hemF (Q7NEK3)
- Glycine max (Soybean) (Glycine hispida): CPX (P35055)
- Homo sapiens (Human): CPOX (P36551)
- Hordeum vulgare (Barley): CPX (Q42840)
- Idiomarina loihiensis (strain ATCC BAA-735 / DSM 15497 / L2-TR): hemF (Q5QXJ4)
- Klebsiella pneumoniae subsp. pneumoniae (strain ATCC 700721 / MGH 78578): hemF (A6TC68)
- Klebsiella variicola (strain 342) (Klebsiella pneumoniae): hemF (B5XVR1)
- Legionella pneumophila (strain Corby): hemF (A5IBB3)
- Legionella pneumophila (strain Lens): hemF (Q5WX75)
- Legionella pneumophila (strain Paris): hemF (Q5X5U7)
- Legionella pneumophila subsp. pneumophila (strain Philadelphia 1 / ATCC 33152 / DSM 7513): hemF (Q5ZW72)
- Leishmania major: LMAJ006828 (P84155)
- Methylobacillus flagellatus (strain ATCC 51484 / DSM 6875 / VKM B-1610 / KT): hemF (Q1H4H0)
- Methylococcus capsulatus (strain ATCC 33009 / NCIMB 11132 / Bath): hemF (Q603L4)
- Mus musculus (Mouse): Cpox (P36552)
- Nicotiana tabacum (Common tobacco): CPX (Q42946)
- Nitrosomonas europaea (strain ATCC 19718 / CIP 103999 / KCTC 2705 / NBRC 14298): hemF (Q82TL0)
- Nitrosomonas eutropha (strain DSM 101675 / C91 / Nm57): hemF (Q0AEP6)
- Nostoc sp. (strain PCC 7120 / SAG 25.82 / UTEX 2576): hemF1 (Q8YZ37), hemF2 (Q8YX58)
- Oryza sativa subsp. japonica (Rice): CPX (Q7XPL2)
- Paraburkholderia phytofirmans (strain DSM 17436 / LMG 22146 / PsJN) (Burkholderia phytofirmans): hemF (B2T2A3)
- Paraburkholderia xenovorans (strain LB400): hemF (Q142L8)
- Parasynechococcus marenigrum (strain WH8102): hemF (Q7U4M7)
- Pectobacterium atrosepticum (strain SCRI 1043 / ATCC BAA-672) (Erwinia carotovora subsp. atroseptica): hemF (Q6D8U8)
- Pectobacterium carotovorum subsp. carotovorum (strain PC1): hemF (C6D9M5)
- Photobacterium profundum (strain SS9): hemF (Q6LLK0)
- Photorhabdus laumondii subsp. laumondii (strain DSM 15139 / CIP 105565 / TT01) (Photorhabdus luminescens subsp. laumondii): hemF (Q7N6Z9)
- Polaromonas naphthalenivorans (strain CJ2): hemF (A1VN15)
- Polaromonas sp. (strain JS666 / ATCC BAA-500): hemF (Q12C42)
- Prochlorococcus marinus (strain AS9601): hemF (A2BTG1)
- Prochlorococcus marinus (strain MIT 9215): hemF (A8G786)
- Prochlorococcus marinus (strain MIT 9301): hemF (A3PF71)
- Prochlorococcus marinus (strain MIT 9312): hemF (Q318G0)
- Prochlorococcus marinus (strain MIT 9313): hemF (Q7V568)
- Prochlorococcus marinus (strain MIT 9515): hemF (A2BYW5)
- Prochlorococcus marinus (strain NATL1A): hemF (A2C524)
- Prochlorococcus marinus (strain NATL2A): hemF (Q46IN4)
- Prochlorococcus marinus (strain SARG / CCMP1375 / SS120): hemF (Q7V9T7)
- Prochlorococcus marinus subsp. pastoris (strain CCMP1986 / NIES-2087 / MED4): hemF (Q7UZS3)
- Proteus mirabilis (strain HI4320): hemF (B4EZS7)
- Pseudomonas aeruginosa (strain ATCC 15692 / DSM 22644 / CIP 104116 / JCM 14847 / LMG 12228 / 1C / PRS 101 / PAO1): hemF (P43898)
- Pseudomonas aeruginosa (strain LESB58): hemF (B7V0Q9)
- Pseudomonas aeruginosa (strain UCBPP-PA14): hemF (Q02V57)
- Pseudomonas entomophila (strain DSM 28517 / CCUG 61470 / CECT 7985 / L48): hemF (Q1I2G6)
- Pseudomonas fluorescens (strain ATCC BAA-477 / NRRL B-23932 / Pf-5): hemF (Q4KKQ4)
- Pseudomonas fluorescens (strain Pf0-1): hemF (Q3KKE0)
- Pseudomonas fluorescens (strain SBW25): hemF (C3K4I0)
- Pseudomonas paraeruginosa (strain DSM 24068 / PA7) (Pseudomonas aeruginosa (strain PA7)): hemF (A6UX86)
- Pseudomonas putida (strain ATCC 47054 / DSM 6125 / CFBP 8728 / NCIMB 11950 / KT2440): hemF (Q88RQ6)
- Pseudomonas putida (strain ATCC 700007 / DSM 6899 / JCM 31910 / BCRC 17059 / LMG 24140 / F1): hemF (A5VWK4)
- Pseudomonas putida (strain GB-1): hemF (B0KF35)
- Pseudomonas putida (strain W619): hemF (B1J4A2)
- Pseudomonas savastanoi pv. phaseolicola (strain 1448A / Race 6) (Pseudomonas syringae pv. phaseolicola (strain 1448A / Race 6)): hemF (Q48QH6)
- Pseudomonas syringae pv. syringae (strain B728a): hemF (Q500S4)
- Pseudomonas syringae pv. tomato (strain ATCC BAA-871 / DC3000): hemF (Q88B49)
- Ralstonia nicotianae (strain ATCC BAA-1114 / GMI1000) (Ralstonia solanacearum): hemF (Q8XXC3)
- Ralstonia pickettii (strain 12J): hemF (B2U8Z4)
- Rattus norvegicus (Rat): Cpox (Q3B7D0)
- Rhizobium etli (strain ATCC 51251 / DSM 11541 / JCM 21823 / NBRC 15573 / CFN 42): hemF (Q2K5S3)
- Rhizobium etli (strain CIAT 652): hemF (B3PV29)
- Rhizobium johnstonii (strain DSM 114642 / LMG 32736 / 3841) (Rhizobium leguminosarum bv. viciae): hemF (Q1MDJ5)
- Rhizobium leguminosarum bv. trifolii (strain WSM2304): hemF (B5ZY73)
- Rhizobium meliloti (strain 1021) (Ensifer meliloti) (Sinorhizobium meliloti): hemF (Q92PD8)
- Rhizobium rhizogenes (strain K84 / ATCC BAA-868) (Agrobacterium radiobacter): hemF (B9J7B2)
- Rickettsia africae (strain ESF-5): hemF (C3PM25)
- Rickettsia akari (strain Hartford): hemF (A8GQB7)
- Rickettsia bellii (strain OSU 85-389): hemF (A8GY81)
- Rickettsia bellii (strain RML369-C): hemF (Q1RGQ3)
- Rickettsia conorii (strain ATCC VR-613 / Malish 7): hemF (Q92FV8)
- Rickettsia felis (strain ATCC VR-1525 / URRWXCal2) (Rickettsia azadi): hemF (Q4UJP2)
- Rickettsia peacockii (strain Rustic): hemF (C4K2Y8)
- Rickettsia prowazekii (strain Madrid E): hemF (Q9ZC86)
- Rickettsia rickettsii (strain Iowa): hemF (B0BVQ3)
- Rickettsia rickettsii (strain Sheila Smith): hemF (A8GU63)
- Rickettsia typhi (strain ATCC VR-144 / Wilmington): hemF (Q68VN1)
- Saccharomyces cerevisiae (strain ATCC 204508 / S288c) (Baker's yeast): HEM13 (P11353)
- Saccharophagus degradans (strain 2-40 / ATCC 43961 / DSM 17024): hemF (Q21PU0)
- Salmonella agona (strain SL483): hemF (B5F0I0)
- Salmonella arizonae (strain ATCC BAA-731 / CDC346-86 / RSK2980): hemF (A9MID0)
- Salmonella choleraesuis (strain SC-B67): hemF (Q57LQ6)
- Salmonella dublin (strain CT_02021853): hemF (B5FQE4)
- Salmonella enteritidis PT4 (strain P125109): hemF (B5R4G0)
- Salmonella gallinarum (strain 287/91 / NCTC 13346): hemF (B5RCS3)
- Salmonella heidelberg (strain SL476): hemF (B4TCI1)
- Salmonella newport (strain SL254): hemF (B4T0I0)
- Salmonella paratyphi A (strain AKU_12601): hemF (B5BB50)
- Salmonella paratyphi A (strain ATCC 9150 / SARB42): hemF (Q5PI28)
- Salmonella paratyphi B (strain ATCC BAA-1250 / SPB7): hemF (A9N336)
- Salmonella paratyphi C (strain RKS4594): hemF (C0PZ88)
- Salmonella schwarzengrund (strain CVM19633): hemF (B4TR28)
- Salmonella typhi: hemF (Q8Z4U8)
- Salmonella typhimurium (strain LT2 / SGSC1412 / ATCC 700720): hemF (P33771)
- Schizosaccharomyces pombe (strain 972 / ATCC 24843) (Fission yeast): hem13 (Q9UTE2)
- Serratia proteamaculans (strain 568): hemF (A8GHH2)
- Shewanella amazonensis (strain ATCC BAA-1098 / SB2B): hemF (A1S1K6)
- Shewanella baltica (strain OS155 / ATCC BAA-1091): hemF (A3CYL1)
- Shewanella baltica (strain OS185): hemF (A6WHB7)
- Shewanella baltica (strain OS223): hemF (B8E3K7)
- Shewanella denitrificans (strain OS217 / ATCC BAA-1090 / DSM 15013): hemF (Q12T99)
- Shewanella halifaxensis (strain HAW-EB4): hemF (B0TLD7)
- Shewanella oneidensis (strain ATCC 700550 / JCM 31522 / CIP 106686 / LMG 19005 / NCIMB 14063 / MR-1): hemF (Q8EKQ2)
- Shewanella pealeana (strain ATCC 700345 / ANG-SQ1): hemF (A8GYI0)
- Shewanella piezotolerans (strain WP3 / JCM 13877): hemF (B8CHB9)
- Shewanella putrefaciens (strain CN-32 / ATCC BAA-453): hemF (A4Y1D3)
- Shewanella sediminis (strain HAW-EB3): hemF (A8FP82)
- Shewanella sp. (strain ANA-3): hemF (A0KR67)
- Shewanella sp. (strain MR-4): hemF (Q0HPA0)
- Shewanella sp. (strain MR-7): hemF (Q0I0R6)
- Shewanella sp. (strain W3-18-1): hemF (A1RDY8)
- Shewanella woodyi (strain ATCC 51908 / MS32): hemF (B1KCX1)
- Shigella boydii serotype 18 (strain CDC 3083-94 / BS512): hemF (B2TX24)
- Shigella boydii serotype 4 (strain Sb227): hemF (Q31Y44)
- Shigella dysenteriae serotype 1 (strain Sd197): hemF (Q32DB7)
- Shigella flexneri: hemF (Q83QN1)
- Shigella flexneri serotype 5b (strain 8401): hemF (Q0T273)
- Shigella sonnei (strain Ss046): hemF (Q3YZA7)
- Sinorhizobium medicae (strain WSM419) (Ensifer medicae): hemF (A6U9R1)
- Sodalis glossinidius (strain morsitans): hemF (Q2NS88)
- Stenotrophomonas maltophilia (strain K279a): hemF (B2FND0)
- Stenotrophomonas maltophilia (strain R551-3): hemF (B4SNL7)
- Stutzerimonas stutzeri (strain A1501) (Pseudomonas stutzeri): hemF (A4VFI3)
- Synechococcus sp. (strain ATCC 27144 / PCC 6301 / SAUG 1402/1) (Anacystis nidulans): hemF (Q5N3S5)
- Synechococcus sp. (strain CC9605): hemF (Q3AMK3)
- Synechococcus sp. (strain CC9902): hemF (Q3AWA8)
- Synechocystis sp. (strain ATCC 27184 / PCC 6803 / Kazusa): hemF (P72848)
- Thermosynechococcus vestitus (strain NIES-2133 / IAM M-273 / BP-1): hemF (Q8DL15)
- Thioalkalivibrio sulfidiphilus (strain HL-EbGR7): hemF (B8GTF9)
- Variovorax paradoxus (strain S110): hemF (C5CLQ3)
- Vibrio atlanticus (strain LGP32) (Vibrio splendidus (strain Mel32)): hemF (B7VMW3)
- Vibrio campbellii (strain ATCC BAA-1116): hemF (A7N128)
- Vibrio cholerae serotype O1 (strain ATCC 39315 / El Tor Inaba N16961): hemF (Q9KVT4)
- Vibrio cholerae serotype O1 (strain ATCC 39541 / Classical Ogawa 395 / O395): hemF (A5F4C4)
- Vibrio cholerae serotype O1 (strain M66-2): hemF (C3LPC8)
- Vibrio parahaemolyticus serotype O3:K6 (strain RIMD 2210633): hemF (Q87KE3)
- Vibrio vulnificus (strain CMCP6): hemF (Q8DDD5)
- Vibrio vulnificus (strain YJ016): hemF (Q7MGL4)
- Wigglesworthia glossinidia brevipalpis: hemF (Q8D1X2)
- Xanthomonas campestris pv. campestris (strain 8004): hemF (Q4UP76)
- Xanthomonas campestris pv. campestris (strain ATCC 33913 / DSM 3586 / NCPPB 528 / LMG 568 / P 25): hemF (Q8P3Q0)
- Xanthomonas campestris pv. campestris (strain B100): hemF (B0RYP5)
- Xanthomonas citri pv. citri (strain 306): hemF (Q8PF76)
- Xanthomonas euvesicatoria pv. vesicatoria (strain 85-10) (Xanthomonas campestris pv. vesicatoria): hemF (Q3BMT4)
- Xanthomonas oryzae pv. oryzae (strain KACC10331 / KXO85): hemF (Q5GUY0)
- Xanthomonas oryzae pv. oryzae (strain MAFF 311018): hemF (Q2NY70)
- Xanthomonas oryzae pv. oryzae (strain PXO99A): hemF (B2SK75)
- Xylella fastidiosa (strain 9a5c): hemF (Q9PHC7)
- Xylella fastidiosa (strain M12): hemF (B0U1G5)
- Xylella fastidiosa (strain Temecula1 / ATCC 700964): hemF (Q87FB2)
- Yersinia enterocolitica serotype O:8 / biotype 1B (strain NCTC 13174 / 8081): hemF (A1JL37)
- Yersinia pestis: hemF (Q8ZCF9)
- Yersinia pestis (strain Pestoides F): hemF (A4TMK2)
- Yersinia pestis bv. Antiqua (strain Angola): hemF (A9QZK6)
- Yersinia pestis bv. Antiqua (strain Antiqua): hemF (Q1C5T7)
- Yersinia pestis bv. Antiqua (strain Nepal516): hemF (Q1CJZ7)
- Yersinia pseudotuberculosis serotype I (strain IP32953): hemF (Q668I6)
- Yersinia pseudotuberculosis serotype IB (strain PB1/+): hemF (B2K962)
- Yersinia pseudotuberculosis serotype O:1b (strain IP 31758): hemF (A7FG82)
- Yersinia pseudotuberculosis serotype O:3 (strain YPIII): hemF (B1JSJ6)
